# Oxidation
Organism: Homo sapiens
Source: UniProt keyword, keyword

Members (41):
1. ACTA1, ACTA2, ACTB, ACTBL2, ACTC1, ACTG1, ACTG2, ALKBH3, APOA1, APOA2, APOE, APP, AQP8, ARSI, BRF2, CCL5, CHGA, CRYAA, CRYAB, CRYBA1, FN1, FNIP1, GAPDH, HMGB1, HMGB2, HMGB3, INSIG2, MPO, NMU, PARK7, POTEKP, PTPN1, PTPN7, RCVRN, SLC31A1, SOAT2, TNFRSF21, TOR1AIP1, TRPA1, UCHL1, UCP1